Pathway: L-lysine biosynthesis via DAP pathway
Organism: Chlorobaculum parvum (strain DSM 263 / NCIMB 8327) (Chlorobium vibrioforme subsp. thiosulfatophilum)

Class: Amino-acid biosynthesis

Sub-pathway: (S)-tetrahydrodipicolinate from L-aspartate
Step 3 of 4: 4-hydroxy-tetrahydrodipicolinate synthase, gene dapA (Cpar_0564), UniProt B3QM33, EC 4.3.3.7
  L-aspartate 4-semialdehyde + pyruvate = (2S,4S)-4-hydroxy-2,3,4,5-tetrahydrodipicolinate + H2O + H(+) [RHEA:34171]
  Location: Cytoplasm
  Evidence for the pathway: by sequence model
Step 4 of 4: 4-hydroxy-tetrahydrodipicolinate reductase, gene dapB (Cpar_0353), UniProt B3QKY9, EC 1.17.1.8
  (S)-2,3,4,5-tetrahydrodipicolinate + NAD(+) + H2O = (2S,4S)-4-hydroxy-2,3,4,5-tetrahydrodipicolinate + NADH + H(+) [RHEA:35323]
  (S)-2,3,4,5-tetrahydrodipicolinate + NADP(+) + H2O = (2S,4S)-4-hydroxy-2,3,4,5-tetrahydrodipicolinate + NADPH + H(+) [RHEA:35331]
  Location: Cytoplasm
  Evidence for the pathway: by sequence model
